Relations of Homo sapiens ABCF2 in Comparative Toxicogenomics Database, through Pathway Commons
This database curates links between chemicals and genes. Its gene-to-gene pairs are inferred by rule, often only because both genes are linked to the same chemical, so the cited papers may not show a direct effect.

ABCF2 has its expression controlled by PIK3CA [PMID 20453058].
ABCF2 is affected by 17beta-estradiol [PMID 31614463]; Arsenic [PMID 25304211]; CGP 52608 [PMID 28238834]; Copper [PMID 20971185]; Zinc deficiency [PMID 18356318]; aflatoxin B1 [PMID 22100608]; all-trans-retinoic acid [PMID 33167477]; aristolochic acid A [PMID 33212167]; benzo[a]pyrene [PMID 27901495]; benzo[a]pyrene diol epoxide I [PMID 20018196]; bisphenol A [PMID 25181051, 30903817, 37567409]; bisphenol F [PMID 34186270]; cobalt dichloride [PMID 19376846]; cyclosporin A [PMID 22147139]; ethyl methanesulfonate [PMID 23649840]; formaldehyde [PMID 23649840]; hydrogen peroxide [PMID 20044591]; ivermectin [PMID 32959892]; methotrexate [PMID 24449571]; methyl methanesulfonate [PMID 23649840]; nickel atom [PMID 23195993, 24768652, 25583101]; quercitrin [PMID 25193878]; ribonucleotide; sarin [PMID 19522546]; sodium arsenite [PMID 30528433, 34032870].
ABCF2 is affected by uranium atom [PMID 15672453]; valproic acid [PMID 25979313]; zidovudine [PMID 24292225].
ABCF2 is in a complex with RORA.